Organism: Homo sapiens
Source: CORUM
Cell line: platelet
Purification: coimmunoprecipitation; far western blotting
Reference: PMID 12130530

Subunits (3):
- SNAP23 (synaptosome associated protein 23): Synaptosomal-associated protein 23
- STX4 (syntaxin 4): Syntaxin-4
- VAMP8 (vesicle associated membrane protein 8): Vesicle-associated membrane protein 8

Complex: SNARE complex (SNAP23, STX4, VAMP8)
SNARE (N-ethylmaleimide-sensitive factor attachment protein receptor) complexes are responsible for membrane fusion in the secretory pathway. VAMP-3 and VAMP-8 form ternary SNARE complexes with platelet syntaxin 4 and are required for platelet granule secretion.
Functions: vesicle fusion; synaptic vesicle exocytosis; SNARE complex; synaptic vesicle transport; membrane fusion
